4-{[(2S,5S)-5-[(4-hydroxyphenyl)methyl]-2,5-dihydropyrazin-2-yl]methyl}phenol + 2 NADPH + 2 H(+) = (S,S)-2,5-di-(p-hydroxybenzyl)piperazine + 2 NADP(+)
Rhea reaction RHEA:62928

Left side:
- 4-{[(2S,5S)-5-[(4-hydroxyphenyl)methyl]-2,5-dihydropyrazin-2-yl]methyl}phenol [4-{[(2S,5S)-5-[(4-hydroxyphenyl)methyl]-2,5-dihydropyrazin-2-yl]methyl}phenol(1+)]: CHEBI:145881; formula C18H19N2O2, charge 1; SMILES Oc1ccc(C[C@H]2C=[NH+][C@@H](Cc3ccc(O)cc3)C=N2)cc1
- 2 x NADPH [NADPH(4−)]: CHEBI:57783; formula C21H26N7O17P3, charge -4; SMILES NC(=O)C1=CN([C@@H]2O[C@H](COP(=O)([O-])OP(=O)([O-])OC[C@H]3O[C@@H](n4cnc5c(N)ncnc54)[C@H](OP(=O)([O-])[O-])[C@@H]3O)[C@@H](O)[C@H]2O)C=CC1
- 2 x H(+) [hydron]: CHEBI:15378; formula H, charge 1; SMILES [H+]
Right side:
- (S,S)-2,5-di-(p-hydroxybenzyl)piperazine [(S,S)-2,5-di-(p-hydroxybenzyl)piperazine(1+)]: CHEBI:145882; formula C18H23N2O2, charge 1; SMILES Oc1ccc(C[C@H]2C[NH2+][C@@H](Cc3ccc(O)cc3)CN2)cc1
- 2 x NADP(+) [NADP(3−)]: CHEBI:58349; formula C21H25N7O17P3, charge -3; SMILES NC(=O)c1ccc[n+]([C@@H]2O[C@H](COP(=O)([O-])OP(=O)([O-])OC[C@H]3O[C@@H](n4cnc5c(N)ncnc54)[C@H](OP(=O)([O-])[O-])[C@@H]3O)[C@@H](O)[C@H]2O)c1
Reaction SMILES (left to right): OC1=CC=C(C[C@H]2C=[NH+][C@@H](CC3=CC=C(O)C=C3)C=N2)C=C1.NC(=O)C1=CN([C@@H]2O[C@H](COP(=O)([O-])OP(=O)([O-])OC[C@H]3O[C@@H](N4C=NC5=C4N=CN=C5N)[C@H](OP(=O)([O-])[O-])[C@@H]3O)[C@@H](O)[C@H]2O)C=CC1.NC(=O)C1=CN([C@@H]2O[C@H](COP(=O)([O-])OP(=O)([O-])OC[C@H]3O[C@@H](N4C=NC5=C4N=CN=C5N)[C@H](OP(=O)([O-])[O-])[C@@H]3O)[C@@H](O)[C@H]2O)C=CC1.[H+].[H+]>>OC1=CC=C(C[C@H]2C[NH2+][C@@H](CC3=CC=C(O)C=C3)CN2)C=C1.NC(=O)C1=CC=C[N+]([C@@H]2O[C@H](COP(=O)([O-])OP(=O)([O-])OC[C@H]3O[C@@H](N4C=NC5=C4N=CN=C5N)[C@H](OP(=O)([O-])[O-])[C@@H]3O)[C@@H](O)[C@H]2O)=C1.NC(=O)C1=CC=C[N+]([C@@H]2O[C@H](COP(=O)([O-])OP(=O)([O-])OC[C@H]3O[C@@H](N4C=NC5=C4N=CN=C5N)[C@H](OP(=O)([O-])[O-])[C@@H]3O)[C@@H](O)[C@H]2O)=C1
Status: approved, chemically balanced.

Enzymes curated in Swiss-Prot (1 proteins, 1 organisms):
- Cladobotryum sp: FrzB, NmrA-like family domain-containing oxidoreductase FrzB (A0A7T8F1M6; physiological direction left-to-right; experimental; PMID:33372776)

Literature: PMID:33372776, PMID:27690412
